# Chloroacetyl chloride + H2O <=> Chloroacetic acid
KEGG reaction R07096

[Equation]
Chloroacetyl chloride + H2O <=> Chloroacetic acid

[Compounds]
H2O (C00001, H2O)
Chloroacetic acid (C06755, C2H3ClO2)
Chloroacetyl chloride (C14859, C2H2Cl2O)

[Substrate-product pairs]
Chloroacetic acid / Chloroacetyl chloride (RC01731)

[Pathways]
Metabolism of xenobiotics by cytochrome P450 (map00980)

[Comment]
oxidoreduction
